Relations of Homo sapiens SLC7A9 in PathBank, through Pathway Commons
Pathway Commons derived these pairs by rule from the database's reactions. Any PMIDs belong to those reactions, and may not test the pair.

SLC7A9 catalyses a step that precedes the step catalysed by GCLC; GCLM.